# FANCE
Type: protein
Organism: Homo sapiens
Identifier: Q9HB96
Protein name: Fanconi anemia group E protein

Curated causal relations that act on it:
1. CHEK1 (Serine/threonine-protein kinase Chk1) up-regulates FANCE by phosphorylation at Thr346 (LGLLRLCtWLLALSP), Ser374 (LFLGRILsLTSSASR).
  Evidence (PMID 17296736; Homo sapiens): Chk1 directly phosphorylates the fance subunit of the fa core complex on two conserved sites (threonine 346 and serine 374). chk1-mediated phosphorylation of fance is required for the fanconi anemia/brca pathway.